hsa-miR-100-3p
Homo sapiens, DIANA-TarBase

Experimentally supported targets (44):
AHNAK, AHRR, AP1G1, ARHGAP29, BNIP3L, BUB3, CANX, CCN2, CD109, CDK17, CHD1, COL16A1, CREBBP, ENPP2, ETS1, FGF2, GGA2, GNB1, HECTD1, HNRNPH1, ITPRIPL2, ITSN2, LRRC58, NCBP3, NIPBL,
PALM2AKAP2, PANK3, PDE4DIP, PEG10, PNRC1, PNRC2, RAB18, SCRN1, SEPTIN11, SERPINE2, TMBIM6, TNFAIP3, TRIM32, UBR4, WDR1, WDR26, WSB1, ZC3HC1, ZNF518B
